Enzyme: MAPK3 (mitogen-activated protein kinase 3)
Organism: Homo sapiens
Source: iPTMnet

Substrates (phosphorylation sites) (176):
- RGS19: S151 (UniProt); PMID 10993892
- UBTF: T117 (HPRD); T201 (HPRD); T117 (neXtProt); T201 (neXtProt); T117 (SIGNOR); T201 (SIGNOR); PMID 11741541, 18669648, 19007248, 20068231
- BTG2: S147 (UniProt); PMID 15788397
- SPHK2: S387 (neXtProt); T614 (neXtProt); S387 (SIGNOR); T614 (SIGNOR); PMID 17311928
- SOS1: S1132 (SIGNOR); S1167 (SIGNOR); S1178 (SIGNOR); S1193 (SIGNOR); PMID 8816480
- ALOX5: S664 (neXtProt); S272 (SIGNOR); S664 (SIGNOR); PMID 12205041, 12670876
- EWSR1: T79 (SIGNOR); PMID 19076070
- ARRB1: S412 (HPRD); S404 (HPRD); S412 (neXtProt); S412 (SIGNOR); PMID 17322306, 18767875, 19413330, 19651622, 20068231, 10347142, 15456867, 19153083
- NUP50 (nucleoporin 50): S221 (SIGNOR); S315 (SIGNOR); PMID 19767751
- PLA2G4A: S505 (SIGNOR); PMID 8381049
- CACNA1B (calcium voltage-gated channel subunit alpha1 B): S411 (neXtProt); S446 (neXtProt); PMID 16406008
- PTPN7: S132 (HPRD); T105 (HPRD); PMID 10206983, 18088087
- CDC25C: S216 (RLIMS-P); PMID 16582626
- SPHK1: S225 (SIGNOR); PMID 14532121
- EIF4EBP1: S65 (neXtProt); S65 (UniProt); PMID 11553333, 12588975
- MAZ (MYC associated zinc finger protein): T72 (SIGNOR); PMID 11809795
- GRB10: S150 (SIGNOR); S476 (SIGNOR); S150 (UniProt); S418 (UniProt); S476 (UniProt); PMID 15952796
- CIITA: S280 (neXtProt); S280 (SIGNOR); S288 (SIGNOR); PMID 17095509, 18245089
- TH: S62 (neXtProt); S62 (SIGNOR); PMID 1347949, 7901013
- HDAC6: S1035 (SIGNOR); T1031 (SIGNOR); PMID 24089523
- MRTFA: S454 (SIGNOR); PMID 18694962, 22139079
- SYN1: S551 (neXtProt); S62 (neXtProt); S67 (neXtProt); PMID 8622996
- TWIST1: S68 (neXtProt); S68 (SIGNOR); PMID 21502402
- RAF1: S289 (neXtProt); S296 (neXtProt); S301 (neXtProt); S301 (SIGNOR); PMID 16407412
- MAGEA11: S174 (neXtProt); S174 (SIGNOR); PMID 19828458
- SPIB: T56 (HPRD); T56 (SIGNOR); PMID 8632909
- PPP2R5C: S337 (SIGNOR); PMID 16456541
- ELK4: S381 (neXtProt); S387 (neXtProt); S425 (neXtProt); T361 (neXtProt); T366 (neXtProt); T420 (neXtProt); PMID 9020136
- PPARG: S112 (SIGNOR); PMID 11733495
- RXRA: S260 (SIGNOR); T82 (SIGNOR); PMID 17604322
- PLCB1: S982 (HPRD); PMID 11287604
- ZC3HC1: S354 (neXtProt); S359 (neXtProt); PMID 22955283
- CCDC6: S244 (HPRD); PMID 14712216, 15144186, 15302935, 16964243, 17287340, 18212344, 18669648, 18691976, 19413330, 19415658, 19651622, 19664994 and 3 more
- ARHGAP31: T789 (neXtProt); PMID 16024771
- SMAD3: S204 (RLIMS-P); PMID 24080014
- RUNX2: S294 (SIGNOR); S312 (SIGNOR); PMID 19801668
- SP1: T453 (HPRD); T739 (HPRD); S59 (neXtProt); T739 (neXtProt); T453 (RLIMS-P); S59 (SIGNOR); T453 (SIGNOR); T739 (SIGNOR); T453 (UniProt); T739 (UniProt); PMID 11904305, 19318349, 20882567, 14593115, 14744793
- LAT: T184 (SIGNOR); PMID 15192708
- BCL2: S70 (neXtProt); S70 (SIGNOR); T56 (SIGNOR); T74 (SIGNOR); PMID 10677502, 10669763
- MAPKAPK2: T222 (neXtProt); T334 (neXtProt); PMID 7592979
- LCK: S59 (HPRD); S59 (neXtProt); S59 (SIGNOR); PMID 8506364, 8618896
- NOXA1: S282 (SIGNOR); PMID 20230789
- MZF1: S256 (neXtProt); S274 (neXtProt); S294 (neXtProt); PMID 12427756
- CIC: S1409 (SIGNOR); PMID 21087211
- LYL1: S36 (neXtProt); PMID 20844761
- STAT1: S727 (neXtProt); PMID 14963018
- BAZ1B: S158 (SIGNOR); PMID 19776015
- RPTOR: S696 (neXtProt); S863 (neXtProt); S8 (neXtProt); S696 (SIGNOR); S863 (SIGNOR); S8 (SIGNOR); PMID 21071439
- ATF2: T69 (SIGNOR); T71 (SIGNOR); T71 (UniProt); PMID 12110590, 20068231
- SCNN1G: T622 (neXtProt); PMID 11805112
- NFATC4: S676 (SIGNOR); PMID 15657420
- GAB1: S381 (HPRD); S454 (HPRD); S551 (HPRD); S567 (HPRD); T312 (HPRD); T476 (HPRD); S581 (HPRD); S597 (HPRD); PMID 15379552
- H3C1: S29 (neXtProt); PMID 11278789
- PML: S530 (SIGNOR); PMID 15093545
- HSF1: S307 (HPRD); S307 (SIGNOR); S307 (UniProt); PMID 18212344, 18669648, 19413330, 19651622, 19664994, 20068231, 20166139, 8940068, 11447121
- DUSP6: S159 (SIGNOR); S197 (SIGNOR); PMID 15632084
- GAB2: S623 (HPRD); S623 (neXtProt); S623 (SIGNOR); PMID 15356145
- CEBPA: S21 (SIGNOR); PMID 14701740
- TFCP2: S291 (SIGNOR); S309 (SIGNOR); PMID 19237534
- RARG: S77 (neXtProt); S79 (neXtProt); PMID 10748061
- STIM1: S575 (RLIMS-P); S608 (RLIMS-P); S621 (RLIMS-P); PMID 23687376, 25562429
- FOS: S374 (SIGNOR); T232 (SIGNOR); T325 (SIGNOR); T331 (SIGNOR); S362 (UniProt); S374 (UniProt); T325 (UniProt); T331 (UniProt); PMID 12972619, 7816602, 7588633, 12134156
- MAPK3: T202 (HPRD); Y204 (HPRD); Y204 (neXtProt); T207 (SIGNOR); T207 (UniProt); PMID 17389395, 18669648, 18691976, 19651622, 7687743, 8626767, 15580310, 16497976, 18707149, 19901323, 20068231, 17192257 and 1 more
- IRS1 (insulin receptor substrate 1): S616 (neXtProt); S616 (SIGNOR); S636 (SIGNOR); PMID 9395471, 15001544, 12510059
- DUSP1: S364 (HPRD); S296 (SIGNOR); S323 (SIGNOR); S359 (SIGNOR); S364 (SIGNOR); PMID 10617468, 16286470
- JUN: S63 (SIGNOR); S73 (SIGNOR); PMID 12169099
- ETS1: T38 (HPRD); T38 (neXtProt); T38 (SIGNOR); PMID 11948414, 12048211
- STMN2: S62 (HPRD); S73 (HPRD); S62 (neXtProt); S73 (neXtProt); PMID 9126608, 9525956
- NCOA1: S1185 (SIGNOR); T1179 (SIGNOR); PMID 12163482
- NOS2: S745 (neXtProt); S745 (SIGNOR); PMID 17804409
- CAD: T456 (SIGNOR); PMID 15890648
- MAPT: S202 (neXtProt); S235 (neXtProt); S404 (neXtProt); T153 (neXtProt); T205 (neXtProt); T212 (neXtProt); T231 (neXtProt); PMID 9614189
- GRK2: S670 (HPRD); S670 (neXtProt); S670 (SIGNOR); PMID 10574913, 10727525, 18088087, 18767875, 19651622
- PAX5: S189 (SIGNOR); PMID 22593617
- KARS1: S207 (neXtProt); S207 (SIGNOR); PMID 19524539
- THRB (thyroid hormone receptor beta): S142 (SIGNOR); PMID 12809513
- ABI1: S225 (SIGNOR); PMID 21419341
- SREBF1: S117 (HPRD); S147 (HPRD); S117 (neXtProt); S117 (SIGNOR); PMID 10915800, 18669648
- PDE6G: T22 (HPRD); PMID 12624098
- MED1: T1032 (SIGNOR); T1457 (SIGNOR); T1032 (UniProt); T1457 (UniProt); PMID 12356758, 16314496
- LIPE: T891 (HPRD); PMID 11581251
- BCL2L11: S69 (neXtProt); S69 (SIGNOR); PMID 14681225, 15486195
- BAX: T167 (RLIMS-P); PMID 19182807
- RPS6KB1: S434 (neXtProt); PMID 11279232
- GATA4: S105 (RLIMS-P); PMID 22227582
- CACNB1: S161 (neXtProt); S348 (neXtProt); PMID 16406008
- HSPB8: S27 (HPRD); T87 (HPRD); S159 (neXtProt); S24 (neXtProt); S27 (neXtProt); T87 (neXtProt); S27 (SIGNOR); T87 (SIGNOR); PMID 11342557, 18212344, 20068231, 21526341, 22721717
- SULT4A1: T11 (neXtProt); T11 (SIGNOR); PMID 20920535
- CTTN: S405 (neXtProt); S418 (neXtProt); S405 (SIGNOR); S418 (SIGNOR); PMID 10537323, 20444238, 21079800
- ADAM17: T735 (SIGNOR); PMID 12058067
- STAT5A: S780 (SIGNOR); PMID 10194762
- ARHGEF2: T679 (SIGNOR); T679 (UniProt); PMID 18211802
- JUND: S100 (SIGNOR); PMID 22327296
- HNRNPK: S284 (SIGNOR); PMID 11231586, 16564677
- TAL1: S122 (HPRD); S122 (SIGNOR); PMID 19651622, 8423803, 11904294
- PPARA: S12 (HPRD); S21 (HPRD); S12 (SIGNOR); S21 (SIGNOR); PMID 10187842
- IRX2: S317 (neXtProt); PMID 15133517
- PCBP2: S173 (RLIMS-P); S189 (RLIMS-P); S272 (RLIMS-P); T213 (RLIMS-P); S173 (SIGNOR); S189 (SIGNOR); S272 (SIGNOR); T213 (SIGNOR); PMID 17475908
- EPS8: S625 (neXtProt); T629 (neXtProt); PMID 19564905
- MCL1: T163 (neXtProt); T92 (neXtProt); T163 (RLIMS-P); T163 (SIGNOR); PMID 18676833, 25324174
- PTTG1: S165 (SIGNOR); PMID 10906323
- MAP2K1: T292 (neXtProt); T386 (neXtProt); PMID 8013650
- PXN: S130 (neXtProt); PMID 16537926
- RAB5A: S123 (neXtProt); PMID 10403367
- NFATC1: S172 (neXtProt); S172 (SIGNOR); PMID 10652349
- GTF2I: S627 (neXtProt); S633 (neXtProt); S668 (SIGNOR); S674 (SIGNOR); PMID 10648599
- TP53: S15 (neXtProt); S15 (SIGNOR); PMID 10781582, 12955074
- LIMA1: S362 (RLIMS-P); S604 (RLIMS-P); PMID 23188829
- GATA1: S26 (neXtProt); PMID 15967790
- BCL6: S333 (SIGNOR); S343 (SIGNOR); PMID 9649500
- APBB1: S175 (SIGNOR); S287 (SIGNOR); S347 (SIGNOR); T709 (SIGNOR); PMID 14697653
- SREBF2 (sterol regulatory element binding transcription factor 2): S432 (neXtProt); S455 (neXtProt); S432 (SIGNOR); S455 (SIGNOR); PMID 14988395
- MYB: S532 (SIGNOR); PMID 8798443, 8960373
- ETV6: S213 (neXtProt); S257 (neXtProt); PMID 15060146
- LIFR: S1044 (neXtProt); S1044 (SIGNOR); PMID 7777512
- STAR: S233 (neXtProt); PMID 18197253
- ETS2: T72 (neXtProt); PMID 11027273
- MCTS1: T81 (UniProt); PMID 17016429
- GORASP2: T222 (neXtProt); T225 (neXtProt); PMID 11408587
- CDKN1B: T187 (SIGNOR); PMID 10931950
- IL16: S845 (SIGNOR); PMID 14768064
- BRAF: T401 (neXtProt); S151 (RLIMS-P); S151 (SIGNOR); T753 (SIGNOR); PMID 21135229, 21478863, 16508002, 19933846
- SYN3 (synapsin III): S470 (neXtProt); S470 (SIGNOR); PMID 14732590
- XPO5: S416 (SIGNOR); S497 (SIGNOR); T345 (SIGNOR); PMID 27846390
- RRN3: S633 (SIGNOR); S649 (SIGNOR); PMID 12620228
- RPS3: T42 (SIGNOR); PMID 15950189
- RPS6KA3: S227 (SIGNOR); T577 (SIGNOR); PMID 10980595
- JAK2: S523 (SIGNOR); PMID 16705159
- TCF3: T355 (HPRD); PMID 14592976
- PCYT1A: S315 (SIGNOR); PMID 15788406
- PAK1: T292 (SIGNOR); PMID 14993270
- POLR2A (RNA polymerase II subunit A): S1619 (SIGNOR); S1626 (SIGNOR); S1647 (SIGNOR); S1654 (SIGNOR); S1668 (SIGNOR); S1675 (SIGNOR); S1696 (SIGNOR); S1717 (SIGNOR); S1724 (SIGNOR); S1738 (SIGNOR); S1766 (SIGNOR); S1787 (SIGNOR); S1864 (SIGNOR); S1871 (SIGNOR); S1882 (SIGNOR); S1892 (SIGNOR); S1899 (SIGNOR); S1913 (SIGNOR); S1920 (SIGNOR); S1927 (SIGNOR); S1934 (SIGNOR); S1944 (SIGNOR); S1951 (SIGNOR); PMID 14662762
- GJA1: S255 (HPRD); S279 (HPRD); S282 (HPRD); S255 (neXtProt); S279 (neXtProt); S282 (neXtProt); S255 (SIGNOR); S279 (SIGNOR); S282 (SIGNOR); PMID 12637502, 19664994, 8631994, 9535909, 9535905
- ESR1 (estrogen receptor 1): S104 (SIGNOR); S106 (SIGNOR); S118 (SIGNOR); PMID 17615152, 18372406
- CANX: S564 (UniProt); PMID 18669648
- CEBPB: T235 (SIGNOR); PMID 19327116
- GSK3B: T43 (SIGNOR); PMID 16039586
- CAPN2: S50 (neXtProt); S50 (SIGNOR); PMID 14993287
- SHC1: S36 (neXtProt); PMID 15930121
- MCRIP1: S21 (SIGNOR); T30 (SIGNOR); PMID 25728771
- DEPTOR: S235 (UniProt); PMID 35216969
- CALD1: S789 (neXtProt); S759 (SIGNOR); S789 (SIGNOR); PMID 10751321, 10514499, 11983427
- SMAD4: T277 (SIGNOR); PMID 12801888
- WWC1: S548 (SIGNOR); PMID 24269383
- STMN1: S25 (HPRD); S25 (neXtProt); S38 (neXtProt); S25 (SIGNOR); S38 (SIGNOR); S25 (UniProt); S38 (UniProt); PMID 11135364, 16964243, 17287340, 17693683, 17924679, 18212344, 18452278, 18491316, 18669648, 18707149, 18767875, 19413330 and 12 more
- AMPH: S293 (SIGNOR); S295 (SIGNOR); PMID 15262992
- MBP: S96 (neXtProt); T232 (SIGNOR); PMID 1699809, 16401070, 1939237
- KLC1 (kinesin light chain 1): S460 (SIGNOR); PMID 21385839
- TOB1 (transducer of ERBB2, 1): S152 (SIGNOR); S154 (SIGNOR); S164 (SIGNOR); PMID 12050114, 12151396
- PTK2: S910 (RLIMS-P); PMID 20811717
- NUP153: S529 (SIGNOR); T388 (SIGNOR); PMID 19767751
- SCRIB: S1448 (neXtProt); T553 (neXtProt); PMID 20622900
- HIF1A: S641 (SIGNOR); S643 (SIGNOR); PMID 18519666
- SP3: S73 (SIGNOR); PMID 17685427
- NCF1: S345 (SIGNOR); PMID 16778989, 8626435
- CASP9: T125 (HPRD); T125 (SIGNOR); PMID 12792650, 18669648
- STAT3: S727 (HPRD); S726 (HPRD); S727 (RLIMS-P); S727 (SIGNOR); Y705 (SIGNOR); PMID 10446219, 10521505, 11350938, 12576423, 12763138, 14551213, 18491316, 18669648, 18691976, 19413330, 20058876, 20068231 and 4 more
- SCNN1B: T615 (neXtProt); PMID 11805112
- METTL3: S43 (SIGNOR); S50 (SIGNOR); S525 (SIGNOR); PMID 33217317
- KRT8: S432 (HPRD); S74 (HPRD); S432 (SIGNOR); PMID 11788583, 18669648, 9054461, 11781324, 18691976, 19007248, 9211903, 22344252
- CASP8: S387 (SIGNOR); PMID 24342355
- MKNK1: T385 (HPRD); T385 (neXtProt); T385 (SIGNOR); PMID 9155018
- POU5F1 (POU class 5 homeobox 1): S111 (SIGNOR); PMID 23024368
- MYLK: S1779 (neXtProt); PMID 15310280
- SMAD2: T8 (HPRD); S245 (neXtProt); S250 (neXtProt); S255 (neXtProt); T220 (neXtProt); T8 (neXtProt); S245 (SIGNOR); S250 (SIGNOR); S255 (SIGNOR); T220 (SIGNOR); T8 (SIGNOR); T8 (UniProt); PMID 11027280, 12193595, 18491316, 18691976, 19413330, 19651622, 20068231, 10197981, 19115199
- PGR: S294 (SIGNOR); PMID 10655479
- RPS6KA5 (ribosomal protein S6 kinase A5): S376 (HPRD); T581 (HPRD); T581 (neXtProt); T700 (neXtProt); S360 (SIGNOR); T581 (SIGNOR); S360 (UniProt); T581 (UniProt); T700 (UniProt); PMID 11994045, 19651622, 20068231, 17117922, 15568999
- PPP1R1A: S67 (neXtProt); PMID 11278334
- EP300: S1038 (RLIMS-P); S2039 (RLIMS-P); PMID 24530506
- ELK1: S383 (neXtProt); S389 (neXtProt); S324 (SIGNOR); S383 (SIGNOR); S389 (SIGNOR); S422 (SIGNOR); T336 (SIGNOR); PMID 8262053, 7889942
- RCAN1: S167 (HPRD); S112 (HPRD); S32 (HPRD); S167 (neXtProt); PMID 12063245, 19413330, 19651622, 20068231
- STK11: S428 (SIGNOR); PMID 25846811
- PDE4D: S715 (SIGNOR); PMID 10828059
- FGFR1: S777 (neXtProt); S777 (SIGNOR); PMID 23405013
- FOXO3: S294 (SIGNOR); S344 (SIGNOR); S425 (SIGNOR); PMID 19282669
- EGFR (epidermal growth factor receptor): T693 (neXtProt); T693 (SIGNOR); PMID 1939237, 1651322
